GPCR signaling
Illuminating the Onco-GPCRome: Novel G protein–coupled receptor-driven oncocrine networks and targets for cancer immunotherapy. Victoria Wu, et al. J Biol Chem. 2019 Jul 19;294(29):11062-11086. PMC6643028, Figure 1

GPCR signaling. Agonist-activated GPCRs promote the dissociation of GDP bound to the α subunit of heterotrimeric G proteins and its replacement by GTP. Gα and Gβγ subunits can then activate numerous downstream effectors. The 16 human G protein α subunits can be divided into the four subfamilies, and a single GPCR can couple to one or more families of Gα subunits. Downstream effectors regulated by their targets include a variety of second messenger systems (red), GEFs (yellow), and Rho and Ras GTPases (green), which will result in the stimulation of multiple kinase cascades (blue) regulating key cellular functions. These include members of the MAPK, AKT, and mTOR, second messenger regulated kinases and phosphatases, and multiple kinases regulated by Rho and Ras GTPases. In addition, Gαs-coupled receptors inhibit and Gα12/13-, Gαi-, and Gαq/11-coupled receptors activate the transcription coactivator YAP and its related protein TAZ, the most downstream targets of the Hippo kinase cascade, as well as β-catenin and the Shh pathway, among others. Ultimately, these large numbers of effector molecules can have multiple effects in the cytosol and nucleus to regulate gene expression, cell metabolism, migration, proliferation, and survival by GPCRs, which can contribute to normal and malignant cell growth. See text for details.

Candidate Homo sapiens genes, from OCR of the figure and alias matching: MTOR, RHO, CDC42, SHH, CTNNB1
